Mechanisms underlying the essential role of mitochondria in yeast replicative aging
Mechanisms by Which Different Functional States of Mitochondria Define Yeast Longevity. Adam Beach, et al. Int J Mol Sci. 2015 Mar;16(3):5528-5554. PMC4394491, F2

Mechanisms underlying the essential role of mitochondria in yeast replicative aging. (A) A decline in the mitochondrial electron transport chain (ETC) and the resulting reduction of mitochondrial membrane potential (ΔΨ) delay replicative aging in yeast by: (1) stimulating Rtg2-dependent nuclear import of the Rtg1-Rtg3 heterodimeric transcription factor, thereby activating the mitochondrial retrograde signaling pathway; (2) promoting the import of Rtg2 into the nucleus, where it increases genome stability; and (3) reducing a protein kinase activity of the target of rapamycin protein 1 (Tor1). The reduction of ΔΨ also attenuates mitochondrial synthesis and/or export of iron-sulfur clusters (ISC), which are needed for maintaining genome stability and inhibiting the Aft1-driven transcription of nuclear genes involved in iron entry into the cell; (B) A transition from the early-age stage to the intermediate-age stage of replicative aging coincides with a rise of mitochondrial reactive oxygen species (ROS) and fragmentation of mitochondria in the mother cell; these fragmented mitochondria produce more ROS, aggregate and lose mitochondrial DNA (mtDNA) during the subsequent late-age stage of replicative aging. The dysfunctional mitochondria formed during the intermediate-age and late-age stages of replicative aging are so-called “aging factors”. They limit the replicative lifespan of the mother cell; their Sir2- and Myo2-driven movement to the daughter cell occurs slower than that of fully functional mitochondria; (C) A reduction in the quantity of the Afo1 protein component of the large subunit of the mitochondrial ribosome delays replicative aging in yeast by: (1) stimulating Sfp1-driven transcription of nuclear genes encoding protein components of cytoplasmic ribosomes; and (2) attenuating the TOR signaling pathway, which accelerates the pro-aging process of protein synthesis in the cytosol and also slows down the anti-aging processes of autophagy and transcription of stress-response genes in the nucleus; (D) Mitochondrial translation control (MTC) proteins assist in processing, stabilization and translation of mRNAs encoded by mtDNA. A reduction in the quantity of MTC proteins slows down replicative aging in yeast by: (1) triggering the Pnc1- and Sir2-dependent inhibition of the synthesis of extrachromosomal rDNA circles; and (2) reducing the cellular concentration of cAMP and thus attenuating the cAMP-dependent protein kinase A (PKA) activity, which decelerates the anti-aging processes of autophagy and transcription of stress-response genes in the nucleus and also accelerates the pro-aging process of protein synthesis in the cytosol; (E) Afg3 is a mitochondrial protease involved in maintaining protein homeostasis (proteostasis) in mitochondria. The Afg3-driven processes in mitochondria include degradation of misfolded proteins, assembly of ETC protein complexes and processing of a protein component of the large subunit of the mitochondrial ribosome; these proteostatic processes within mitochondria stimulate such pro-aging processes outside of these organelles as protein synthesis in the cytosol and the accumulation of unfolded proteins in the endoplasmic reticulum (ER); (F) The Uth1 protein in the mitochondrial outer membrane is a pro-aging factor that accelerates replicative aging in yeast by concurrently weakening macromitophagic degradation of dysfunctional mitochondria and enhancing micromitophagic degradation of functional mitochondria. Activation arrows and inhibition bars denote pro-aging processes (displayed in blue color) or anti-aging processes (displayed in red color). See the text for additional details.
